Regulon: crp regulon
Species: Escherichia coli str. K-12 substr. MG1655
Database: Abasy Atlas
Regulator gene: b3357, DNA-binding transcriptional dual regulator CRP

Activated targets (412):
- rhaT (b3907), rhamnose / lyxose:H+ symporter: strong evidence
- aspA (b4139), AspA: strong evidence
- rhaS (b3905), RhaS: strong evidence
- rhaR (b3906), RhaR transcriptional activator: strong evidence
- rhaD (b3902), rhamnulose-1-phosphate aldolase monomer: strong evidence
- rhaA (b3903), L-rhamnose isomerase: strong evidence
- rhaB (b3904), L-rhamnulose kinase: strong evidence
- rseB (b2571): strong evidence
- rseC (b2570), SoxR and σE factor regulatory protein RseC: strong evidence
- rseA (b2572), anti-sigma factor: strong evidence
- rseD, rpoE leader peptide: strong evidence
- lacI (b0345), LacI DNA-binding transcriptional repressor: strong evidence
- dsdA (b2366), D-serine ammonia-lyase: strong evidence
- dsdX (b2365), D-serine transporter: strong evidence
- kbaZ (b3132), putative tagatose-1,6-bisphosphate aldolase 1 chaperone: strong evidence
- mpl (b4233), UDP-N-acetylmuramate:L-alanyl-γ-D-glutamyl-meso-diaminoheptanedioate-D-alanine ligase/UDP-N-acetylmuramate:L-alanyl-γ-D-glutamyl-meso-diaminopimelate ligase: strong evidence
- fur (b0683), Fur: strong evidence
- tnaA (b3708), tryptophanase: strong evidence
- tnaC (b3707), tna operon leader peptide: strong evidence
- tnaB (b3709), tryptophan:H+ symporter TnaB: strong evidence
- trg (b1421), methyl-accepting chemotaxis protein Trg: strong evidence
- ygcB (b2761), CRISPR-associated endonuclease/helicase Cas3: strong evidence
- nanK (b3222), N-acetylmannosamine kinase: strong evidence
- nanM (b4310), N-acetylneuraminate mutarotase: strong evidence
- melR (b4118), MelR DNA-binding transcriptional dual regulator: strong evidence
- nanC (b4311), N-acetylneuraminic acid outer membrane channel: strong evidence
- nanE (b3223), predicted N-acetylmannosamine-6-phosphate epimerase: strong evidence
- frlC (b4474), fructoselysine 3-epimerase: strong evidence
- melB (b4120), melibiose:H+/Na+/Li+ symporter: strong evidence
- nanS (b4309), probable 9-O-acetyl-N-acetylneuraminate esterase: strong evidence
- melA (b4119), α-galactosidase monomer: strong evidence
- nanT (b3224), N-acetylneuraminate:H+ symporter: strong evidence
- btsT, pyruvate:H(+) symporter: strong evidence
- entA (b0596), EntA: strong evidence
- entC (b0593), isochorismate synthase 1: strong evidence
- entB (b0595), EntB monomer: strong evidence
- entE (b0594), EntE: strong evidence
- dgoK (b3693), 2-dehydro-3-deoxygalactonate kinase: strong evidence
- entH (b0597), proofreading thioesterase in enterobactin biosynthesis: strong evidence
- dgoD (b4478), D-galactonate dehydratase: strong evidence
- aaeA (b3241), hydroxylated, aromatic carboxylic acid efflux transporter - putative membrane fusion protein: strong evidence
- dgoA (b4477), 2-oxo-3-deoxygalactonate 6-phosphate aldolase: strong evidence
- fecD (b4288), ferric dicitrate ABC transporter - membrane subunit: strong evidence
- fecE (b4287), ferric dicitrate ABC transporter - ATP binding subunit: strong evidence
- fecB (b4290), ferric dicitrate ABC transporter - periplasmic binding protein: strong evidence
- aaeX (b3242), hypothetical protein: strong evidence
- hicB (b1438), antitoxin of the HicA-HicB toxin-antitoxin system: strong evidence
- fecA (b4291), ferric citrate outer membrane porin FecA: strong evidence
- dgoT (b3691), galactonate transporter: strong evidence
- dgoR (b4479), predicted DNA-binding transcriptional regulator: strong evidence
- uxuA (b4322), D-mannonate dehydratase: strong evidence
- uxuB (b4323), D-mannonate oxidoreductase: strong evidence
- rpoE (b2573), RNA polymerase, sigma 24 (sigma E) factor: strong evidence
- yiaK (b3575), 2,3-diketo-L-gulonate reductase monomer: strong evidence
- grcA (b2579), stress-induced alternate pyruvate formate-lyase subunit: strong evidence
- caiE (b0035), predicted acyl transferase: strong evidence
- gpsA (b3608), glycerol-3-phosphate dehydrogenase: strong evidence
- hyfB (b2482), hydrogenase 4, component B: strong evidence
- gltA (b0720), citrate synthase monomer: strong evidence
- caiC (b0037), carnitine-CoA ligase: strong evidence
- cspD (b0880), DNA replication inhibitor: strong evidence
- cspE (b0623), transcription antiterminator and regulator of RNA stability: strong evidence
- feaB (b1385), FeaB: strong evidence
- rpsF (b4200), 30S ribosomal subunit protein S6: strong evidence
- sgbH (b3581), 3-keto-L-gulonate 6-phosphate decarboxylase: strong evidence
- sgbE (b3583), L-ribulose-5-phosphate 4-epimerase: strong evidence
- preA (b2147), NADH-dependent dihydropyrimidine dehydrogenase subunit: strong evidence
- hupB (b0440), transcriptional dual regulator HU-β, NS1 (HU-1): strong evidence
- rpsR (b4202), 30S ribosomal subunit protein S18: strong evidence
- fbaA (b2925), fructose bisphosphate aldolase monomer: strong evidence
- malX (b1621), MalX PTS permease: strong evidence
- malY (b1622), bifunctional β-cystathionase, PLP-dependent and regulator of maltose regulon: strong evidence
- malT (b3418), MalT transcriptional activator: strong evidence
- malS (b3571), α-amylase: strong evidence
- malM (b4037), maltose regulon periplasmic protein: strong evidence
- malK (b4035), maltose ABC transporter - ATP binding subunit: strong evidence
- malF (b4033), maltose ABC transporter - membrane subunit: strong evidence
- malG (b4032), maltose ABC transporter - membrane subunit: strong evidence
- focB (b2492), FocB formate FNT transporter: strong evidence
- malE (b4034), maltose ABC transporter - periplasmic binding protein: strong evidence
- b4438, ncRNA: strong evidence
- glaH, glutarate dioxygenase GlaH: strong evidence
- csgG (b1037), curli secretion channel: strong evidence
- csgF (b1038), curli assembly component: strong evidence
- csgE (b1039), curli transport specificity factor: strong evidence
- csgD (b1040), CsgD DNA-binding transcriptional dual regulator: strong evidence
- yiaM (b3577), 2,3-diketo-L-gulonate:Na+ symporter - membrane subunit: strong evidence
- yiaL (b3576), conserved protein: strong evidence
- yiaO (b3579), 2,3-diketo-L-gulonate:Na+ symporter - periplasmic binding protein: strong evidence
- yiaN (b3578), 2,3-diketo-L-gulonate:Na+ symporter - membrane subunit: strong evidence
- lamB (b4036), LamB: strong evidence
- gatY (b2096), GatY: strong evidence
- gatZ (b2095), putative tagatose-1,6-bisphosphate aldolase 2 chaperone: strong evidence
- actP (b4067), acetate/glycolate:cation symporter: strong evidence
- gatD (b2091), galactitol-1-phosphate dehydrogenase: strong evidence
- tam (b1519), trans-aconitate 2-methyltransferase: strong evidence
- gatA (b2094), galactitol PTS permease - GatA subunit: strong evidence
- gatB (b2093), galactitol PTS permease - GatB subunit: strong evidence
- gatC (b2092), galactitol PTS permease - GatC subunit: strong evidence
- chiZ, ncRNA: strong evidence
- fucA (b2800), L-fuculose-phosphate aldolase: strong evidence
- fucO (b2799), L-1,2-propanediol oxidoreductase: strong evidence
- chiP (b0681), chitobiose outer membrane porin: strong evidence
- fucK (b2803), L-fuculokinase: strong evidence
- fucI (b2802), L-fucose isomerase: strong evidence
- fucU (b2804), L-fucose mutarotase: strong evidence
- fucR (b2805), FucR transcriptional activator: strong evidence
- fucP (b2801), fucose:H+ symporter: strong evidence
- secB (b3609), SecB: strong evidence
- paaZ (b1387), oxepin-CoA hydrolase/3-oxo-5,6-dehydrosuberyl-CoA semialdehyde dehydrogenase: strong evidence
- cpdB (b4213), 2'3' cyclic nucleotide phosphodiesterase/3' nucleotidase: strong evidence
- paaB (b1389), ring 1,2-phenylacetyl-CoA epoxidase subunit: strong evidence
- paaC (b1390), ring 1,2-phenylacetyl-CoA epoxidase, structural subunit: strong evidence
- paaA (b1388), ring 1,2-phenylacetyl-CoA epoxidase, monooxygenase subunit: strong evidence
- paaF (b1393), predicted 2,3-dehydroadipyl-CoA hydratase: strong evidence
- paaG (b1394), predicted ring 1,2-epoxyphenylacetyl-CoA isomerase (oxepin-CoA forming): strong evidence
- paaD (b1391), phenylacetate degradation protein: strong evidence
- paaE (b1392), ring 1,2-phenylacetyl-CoA epoxidase, reductase subunit: strong evidence
- paaJ (b1397), β-ketoadipyl-CoA thiolase: strong evidence
- paaK (b1398), phenylacetate-CoA ligase: strong evidence
- paaH (b1395), 3-hydroxyadipyl-CoA dehydrogenase (NAD+): strong evidence
- paaI (b1396), phenylacetyl-CoA thioesterase: strong evidence
- ilvB (b3671), acetohydroxy acid synthase I, large subunit: strong evidence
- sucA (b0726), subunit of E1(0) component of 2-oxoglutarate dehydrogenase: strong evidence
- sucC (b0728), succinyl-CoA synthetase, β subunit: strong evidence
- sucB (b0727), SucB: strong evidence
- sucD (b0729), succinyl-CoA synthetase, α subunit: strong evidence
- ugpE (b3451), glycerol-3-phosphate ABC transporter - membrane subunit: strong evidence
- ugpB (b3453), glycerol-3-phosphate ABC transporter - periplasmic binding protein: strong evidence
- ugpC (b3450), glycerol-3-phosphate ABC transporter -  ATP binding subunit: strong evidence
- yfaE (b2236), 2Fe-2S cluster-containing protein involved in diferric-tyrosyl radical cofactor maintenance: strong evidence
- fadD (b1805), FadD: strong evidence
- fadH (b3081), 2,4-dienoyl-CoA reductase: strong evidence
- ugpQ (b3449), glycerophosphodiester phosphodiesterase, cytosolic: strong evidence
- fadL (b2344), long-chain fatty acid outer membrane porin; bacteriophage T2 receptor: strong evidence
- fiu (b0805), putative outer membrane receptor for iron transport: strong evidence
- ulaD (b4196), 3-keto-L-gulonate 6-phosphate decarboxylase: strong evidence
- ulaE (b4197), L-xylulose 5-phosphate 3-epimerase: strong evidence
- ulaF (b4198), L-ribulose 5-phosphate 4-epimerase: strong evidence
- ulaA (b4193), L-ascorbate PTS permease - UlaA subunit: strong evidence
- ulaB (b4194), L-ascorbate PTS permease - UlaB subunit: strong evidence
- ulaC (b4195), L-ascorbate PTS permease: strong evidence
- ompF (b0929), OmpF: strong evidence
- ompA (b0957), outer membrane protein A: strong evidence
- lsrA (b1513), AI-2 ABC transporter - ATP binding subunit: strong evidence
- srlB (b2704), sorbitol PTS permease - SrlB subunit: strong evidence
- lsrC (b1514), Autoinducer-2 ABC transporter - membrane subunit: strong evidence
- lsrB (b1516), Autoinducer-2 ABC transporter - periplasmic binding protein: strong evidence
- lsrD (b1515), Autoinducer-2 ABC transporter - membrane subunit: strong evidence
- lsrG (b1518), Autoinducer 2-degrading protein: strong evidence
- lsrF (b1517), predicted class I aldolase: strong evidence
- gcvP (b2903), glycine decarboxylase: strong evidence
- lsrK (b1511), autoinducer-2 kinase: strong evidence
- rbsB (b3751), ribose ABC transporter - putative periplasmic binding protein: strong evidence
- gcvT (b2905), aminomethyltransferase: strong evidence
- rbsD (b3748), ribose pyranase: strong evidence
- gcvH (b2904), glycine cleavage system H protein: strong evidence
- modA (b0763), molybdate ABC transporter - periplasmic binding protein: strong evidence
- modB (b0764), molybdate ABC transporter - membrane subunit: strong evidence
- lsrR (b1512), LsrR: strong evidence
- rbsR (b3753), RbsR DNA-binding transcriptional dual regulator: strong evidence
- nadC (b0109), quinolinate phosphoribosyltransferase (decarboxylating) monomer: strong evidence
- grpE (b2614), nucleotide exchange factor GrpE: strong evidence
- mdh (b3236), malate dehydrogenase: strong evidence
- hlyE (b1182), hemolysin E: strong evidence
- rplI (b4203), 50S ribosomal subunit protein L9: strong evidence
- mazF (b2782), MazF toxin of the MazF-MazE toxin-antitoxin system that exhibits ribonuclease activity: strong evidence
- nupC (b2393), nucleoside:H+ symporter NupC: strong evidence
- gapA (b1779), glyceraldehyde 3-phosphate dehydrogenase-A monomer: strong evidence
- nrdB (b2235), ribonucleoside diphosphate reductase 1, β subunit, ferritin-like: strong evidence
- sfsA (b0146), predicted DNA-binding transcriptional regulator of maltose metabolism: strong evidence
- ytfK (b4217), conserved protein: strong evidence
- frlA (b3370), fructoselysine / psicoselysine transporter: strong evidence
- frlB (b3371), fructoselysine 6-phosphate deglycase monomer: strong evidence
- caiT (b0040), L-carnitine:gamma-butyrobetaine antiporter: strong evidence
- frlD (b3374), fructoselysine 6-kinase: strong evidence
- dcuA (b4138), dicarboxylate transporter DcuA: strong evidence
- dcuB (b4123), dicarboxylate transporter DcuB: strong evidence
- caiF (b0034), CaiF: strong evidence
- frlR (b3375), predicted DNA-binding transcriptional regulator: strong evidence
- caiD (b0036), crotonobetainyl-CoA hydratase: strong evidence
- caiB (b0038), CaiB monomer: strong evidence
- caiA (b0039), crotonobetainyl-CoA reductase: strong evidence
- sodA (b3908), SodA: strong evidence
- dcuR (b4124), DcuR transcriptional activator: strong evidence
- oxyR (b3961), OxyR DNA-binding transcriptional dual regulator: strong evidence
- fixX (b0044), putative ferredoxin possibly involved in anaerobic carnitine metabolism: strong evidence
- ilvN (b3670), acetohydroxy acid synthase I, small subunit: strong evidence
- fixC (b0043), flavoprotein (electron transport), possibly involved in anaerobic carnitine metabolism: strong evidence
- fixB (b0042), predicted electron transfer flavoprotein, NAD/FAD-binding domain and ETFP adenine nucleotide-binding domain-like: strong evidence
- fixA (b0041), predicted elecron transfer flavoprotein subunit, ETFP adenine nucleotide-binding domain: strong evidence
- argG (b3172), ArgG: strong evidence
- pgk (b2926), phosphoglycerate kinase: strong evidence
- gntK (b3437), GntK: strong evidence
- guaB (b2508), GuaB: strong evidence
- guaA (b2507), GMP synthetase: strong evidence
- pflB (b0903), PflB: strong evidence
- nanA (b3225), N-acetylneuraminate lyase: strong evidence
- gntX (b3413), protein involved in utilization of DNA as a carbon source: strong evidence
- gntP (b4321), gluconate / fructuronate  transporter GntP: strong evidence
- gntU (b4476), gluconate transporter GntU: strong evidence
- gntT (b3415), gluconate transporter GntT: strong evidence
- chbF (b1734), monoacetylchitobiose-6-phosphate hydrolase: strong evidence
- xylH (b3568), xylose ABC transporter - membrane subunit: strong evidence
- serA (b2913), phosphoglycerate dehydrogenase: strong evidence
- ubiG (b2232), UbiG: strong evidence
- xylB (b3564), xylulokinase: strong evidence
- xylE (b4031), xylose:H+ symporter: strong evidence
- xylG (b3567), xylose ABC transporter - ATP binding subunit: strong evidence
- xylF (b3566), xylose ABC transporter - periplasmic binding protein: strong evidence
- ascF (b2715), AscF: strong evidence
- ascB (b2716), 6-phospho-β-glucosidase; cryptic: strong evidence
- sdhX, ncRNA: strong evidence
- ivbL (b3672), ilvB operon leader peptide: strong evidence
- pdhR (b0113), PdhR DNA-binding transcriptional dual regulator: strong evidence
- nanQ, N-acetylneuraminate anomerase: strong evidence
- sdhA (b0723), succinate:quinone oxidoreductase, FAD binding protein: strong evidence
- sdhC (b0721), succinate:quinone oxidoreductase, membrane protein SdhC: strong evidence
- sdhB (b0724), succinate:quinone oxidoreductase, iron-sulfur cluster binding protein: strong evidence
- sdhD (b0722), succinate:quinone oxidoreductase, membrane protein SdhC: strong evidence
- galP (b2943), galactose:H+ symporter: strong evidence
- galS (b2151), GalS DNA-binding transcriptional dual regulator: strong evidence
- yeiP (b2171), predicted dehydrogenase, NAD-dependent: strong evidence
- xylR (b3569), XylR transcriptional activator: strong evidence
- gyrA (b2231), DNA gyrase, subunit A: strong evidence
- gabT (b2662), 4-aminobutyrate aminotransferase monomer: strong evidence
- gabP (b2663), 4-aminobutyrate:H+ symporter: strong evidence
- gabD (b2661), succinate-semialdehyde dehydrogenase (NADP(+)) GabD: strong evidence
- epd (b2927), Epd: strong evidence
- entD (b0583), phosphopantetheinyl transferase/phosphopantetheinyl transferase: strong evidence
- hofM (b3395), protein involved in utilization of DNA as a carbon source: strong evidence
- hofO (b3393), protein involved in utilization of DNA as a carbon source: strong evidence
- hofN (b3394), protein involved in utilization of DNA as a carbon source: strong evidence
- hofC (b0106), protein transport protein HofC: strong evidence
- hofB (b0107), protein involved in plasmid replication: strong evidence
- hofP (b3392), protein involved in utilization of DNA as a carbon source: strong evidence
- prpD (b0334), 2-methylcitrate dehydratase: strong evidence
- prpE (b0335), propionyl-CoA synthetase: strong evidence
- prpB (b0331), 2-methylisocitrate lyase: strong evidence
- prpC (b0333), 2-methylcitrate synthase: strong evidence
- sroD, SroD: strong evidence
- acnB (b0118), bifunctional aconitate hydratase 2 and 2-methylisocitrate dehydratase: strong evidence
- acnA (b1276), aconitate hydratase 1: strong evidence
- xylA (b3565), XylA: strong evidence
- pka (b2584), peptidyl-lysine acetyltransferase: strong evidence
- prpR (b0330), PrpR DNA-binding transcriptional dual regulator: strong evidence
- aaeB (b3240), hydroxylated, aromatic carboxylic acid efflux transporter - putative membrane subunit: strong evidence
- aldB (b3588), aldehyde dehydrogenase B: strong evidence
- aldA (b1415), AldA: strong evidence
- hyfJ (b2490), hydrogenase 4 component J, putative protein processing element: strong evidence
- hyfI (b2489), hydrogenase 4, small subunit: strong evidence
- hyfH (b2488), hydrogenase 4, component H: strong evidence
- hyfC (b2483), hydrogenase 4, component C: strong evidence
- lhgD, L-2-hydroxyglutarate dehydrogenase: strong evidence
- hyfA (b2481), hydrogenase 4, component A: strong evidence
- priB (b4201), PriB: strong evidence
- hyfG (b2487), hydrogenase 4, large subunit: strong evidence
- hyfF (b2486), hydrogenase 4, component F: strong evidence
- hyfE (b2485), hydrogenase 4, component E: strong evidence
- hyfD (b2484), hydrogenase 4, component D: strong evidence
- hyfR (b2491), HyfR DNA-binding transcriptional activator: strong evidence
- feaR (b1384), FeaR DNA-binding transcriptional activator: strong evidence
- hicA (b4532), toxin of the HicA-HicB toxin-antitoxin system: strong evidence
- ugpA (b3452), glycerol-3-phosphate ABC transporter - membrane subunit: strong evidence
- uidB (b1616), glucuronide:H+ symporter: strong evidence
- uidC (b1615), membrane-associated protein: strong evidence
- uidA (b1617), β-D-glucuronidase: strong evidence
- aer (b3072), aerotaxis sensor receptor, flavoprotein: strong evidence
- yjcH (b4068), conserved inner membrane protein: strong evidence
- dksA (b0145), RNA polymerase-binding transcription factor DksA: strong evidence
- dctA (b3528), C4 dicarboxylate / orotate:H+ symporter: strong evidence
- flhC (b1891), FlhC: strong evidence
- rmf (b0953), ribosome modulation factor: strong evidence
- flhD (b1892), FlhD: strong evidence
- malH, ncRNA: strong evidence
- manX (b1817), mannose PTS permease - ManX subunit: strong evidence
- manY (b1818), mannose PTS permease - ManY subunit: strong evidence
- manZ (b1819), mannose PTS permease - ManZ subunit: strong evidence
- mhpR (b0346), MhpR transcriptional activator: strong evidence
- CRP-Sxy: strong evidence
- mhpC (b0349), 2-hydroxy-6-ketonona-2,4-dienedioate hydrolase: strong evidence
- mhpB (b0348), 3-(2,3-dihydroxyphenyl)propionate dioxygenase monomer: strong evidence
- mhpA (b0347), 3-(3-hydroxyphenyl)propionate 2-hydroxylase: strong evidence
- csiE (b2535), stationary phase inducible protein: strong evidence
- mhpF (b0351), acetaldehyde dehydrogenase 2: strong evidence
- mhpE (b0352), 4-hydroxy-2-ketovalerate aldolase: strong evidence
- mhpD (b0350), 2-hydroxypentadienoate hydratase: strong evidence
- glcC (b2980), GlcC transcriptional dual regulator: strong evidence
- lgoR (b4357), predicted DNA-binding transcriptional regulator: strong evidence
- uxuR (b4324), UxuR DNA-binding transcriptional repressor: strong evidence
- marB (b1532), multiple antibiotic resistance protein: strong evidence
- marR (b1530), MarR transcriptional repressor: strong evidence
- fepA (b0584), ferric enterobactin / colicin B / colicin D outer membrane porin FepA: strong evidence
- fecC (b4289), ferric dicitrate ABC transporter - membrane subunit: strong evidence
- agaA (b3135), predicted truncated N-acetylgalactosamine-6-phosphate deacetylase: strong evidence
- yjhI (b4299), KpLE2 phage-like element; predicted DNA-binding transcriptional regulator: strong evidence
- yjhH (b4298), KpLE2 phage-like element; 2-dehydro-3-deoxy-D-pentonate aldolase: strong evidence
- agaW (b3134), N-acetyl-D-galactosamine PTS permease (cryptic) - AgaW subunit (pseudogene): strong evidence
- agaV (b3133), N-acetyl-D-galactosamine PTS permease (cryptic) - AgaV subunit: strong evidence
- tdcE (b3114), 2-ketobutyrate formate-lyase/pyruvate formate-lyase 4, inactive: strong evidence
- tdcD (b3115), propionate kinase: strong evidence
- tdcG (b4471), L-serine deaminase III: strong evidence
- tdcF (b3113), predicted enamine/imine deaminase: strong evidence
- tdcA (b3118), TdcA DNA-binding transcriptional activator: strong evidence
- tdcC (b3116), serine / threonine:H+ symporter TdcC: strong evidence
- tdcB (b3117), TdcB: strong evidence
- hupA (b4000), transcriptional dual regulator HU-α (HU-2): strong evidence
- glgA (b3429), glycogen synthase: strong evidence
- glgC (b3430), GlgC: strong evidence
- marA (b1531), MarA DNA-binding transcriptional dual regulator: strong evidence
- rbsK (b3752), ribokinase: strong evidence
- glgP (b3428), GlgP: strong evidence
- cyoA (b0432), cytochrome bo terminal oxidase subunit II: strong evidence
- glgS (b3049), surface composition regulator: strong evidence
- cyoB (b0431), cytochrome bo terminal oxidase subunit I: strong evidence
- srlE (b2703), sorbitol PTS permease - SrlE subunit: strong evidence
- srlD (b2705), SrlD: strong evidence
- rbsA (b3749), ribose ABC transporter - putative ATP binding subunit: strong evidence
- rbsC (b3750), ribose ABC transporter - membrane subunit: strong evidence
- focA (b0904), formate channel FocA: strong evidence
- ebgA (b3076), evolved β-D-galactosidase, α subunit; cryptic gene: strong evidence
- ebgC (b3077), evolved β-D-galactosidase, β subunit; cryptic gene: strong evidence
- mtlR (b3601), MtlR DNA-binding transcriptional repressor: strong evidence
- nfuA (b3414), iron-sulfur cluster scaffold protein: strong evidence
- mtlA (b3599), MtlA: strong evidence
- yeiW (b4502), conserved protein: strong evidence
- mtlD (b3600), mannitol-1-phosphate 5-dehydrogenase: strong evidence
- chbG (b1733), chito-oligosaccharide mono-deacetylase: strong evidence
- raiA (b2597), stationary phase translation inhibitor and ribosome stability factor: strong evidence
- chbC (b1737), chitobiose PTS permease - ChbC subunit: strong evidence
- chbB (b1738), chitobiose PTS permease - ChbB subunit: strong evidence
- chbA (b1736), chitobiose PTS permease - ChbA subunit: strong evidence
- srlR (b2707), GutR DNA-binding transcriptional repressor: strong evidence
- modC (b0765), molybdate ABC transporter - ATP binding subunit: strong evidence
- chbR (b1735), ChbR DNA-binding transcriptional dual regulator: strong evidence
- uxaA (b3091), D-altronate dehydratase: strong evidence
- raiZ, ncRNA: strong evidence
- uxaC (b3092), D-glucuronate isomerase/D-galacturonate isomerase: strong evidence
- gutQ (b2708), D-arabinose 5-phosphate isomerase: strong evidence
- gutM (b2706), GutM DNA-binding transcriptional activator: strong evidence
- fumA (b1612), fumarase A monomer: strong evidence
- fumB (b4122), fumarase B monomer: strong evidence
- fumC (b1611), fumarase C monomer: strong evidence
- zraS (b4003), ZraS sensory histidine kinase: strong evidence
- zraR (b4004), ZraR transcriptional activator: strong evidence
- ppdD (b0108), prepilin peptidase dependent protein: strong evidence
- ychH (b1205), stress-induced protein: strong evidence
- ptsG (b1101), glucose PTS permease - PtsG subunit: strong evidence
- uhpT (b3666), hexose-6-phosphate:phosphate antiporter: strong evidence
- araB (b0063), L-ribulokinase monomer: strong evidence
- araC (b0064), AraC: strong evidence
- araA (b0062), L-arabinose isomerase monomer: strong evidence
- araF (b1901), arabinose ABC transporter - periplasmic binding protein: strong evidence
- araG (b1900), arabinose ABC transporter -  ATP binding subunit: strong evidence
- araD (b0061), L-ribulose 5-phosphate 4-epimerase monomer: strong evidence
- araE (b2841), arabinose:H+ symporter: strong evidence
- araH (b4460), arabinose ABC transporter - membrane subunit: strong evidence
- ygeA (b2840), predicted racemase: strong evidence
- cirA (b2155), outer membrane receptor involved in uptake of ferric dihyroxybenzoylserine: strong evidence
- preT (b2146), NADH-dependent dihydropyrimidine dehydrogenase subunit: strong evidence
- murP (b2429), N-acetylmuramic acid PTS permease / anhydro-N-acetylmuramic acid permease: strong evidence
- murQ (b2428), N-acetylmuramic acid 6-phosphate etherase: strong evidence
- bglB (b3721), 6-phospho-β-glucosidase B; cryptic: strong evidence
- bglG (b3723), BglG transcriptional antiterminator (monomer): strong evidence
- bglF (b3722), BglF: strong evidence
- srlA (b2702), sorbitol PTS permease - SrlA subunit: strong evidence
- acs (b4069), acetyl-CoA synthetase (AMP-forming): strong evidence
- sgbU (b3582), predicted L-xylulose 5-phosphate 3-epimerase: strong evidence
- mazE (b2783), MazE antitoxin of the MazF-MazE toxin-antitoxin system: strong evidence
- relA (b2784), GDP pyrophosphokinase/GTP pyrophosphokinase: strong evidence
- b4426, ncRNA: strong evidence
- ykgR (b4671), small membrane protein: strong evidence
- bidA, dethiobiotin synthetase BidA: strong evidence
- exuT (b3093), hexuronate transporter: strong evidence
- cstA (b0598), peptide transporter induced by carbon starvation: strong evidence
- lyx (b3580), L-xylulose kinase: strong evidence
- yjhG (b4297), KpLE2 phage-like element; D-xylonate dehydratase: strong evidence
- rspA (b1581), mannonate/altronate dehydratase: strong evidence
- cyoC (b0430), cytochrome bo terminal oxidase subunit III: strong evidence
- rspB (b1580), predicted oxidoreductase, Zn-dependent and NAD(P)-binding: strong evidence
- cyoE (b0428), heme O synthase: strong evidence
- cyoD (b0429), cytochrome bo terminal oxidase subunit IV: strong evidence
- mglA (b2149), galactose ABC transporter - ATP binding subunit: strong evidence
- mglB (b2150), galactose ABC transporter - periplasmic binding protein: strong evidence
- mglC (b2148), galactose ABC transporter - membrane subunit: strong evidence
- aceF (b0115), AceF: strong evidence
- aceE (b0114), subunit of E1p component of pyruvate dehydrogenase complex: strong evidence
- hpt (b0125), hypoxanthine-guanine phosphoribosyltransferase: strong evidence
- nrdA (b2234), ribonucleoside diphosphate reductase 1, α subunit: strong evidence
- nmpC (b0553), outer membrane porin protein; locus of qsr prophage: strong evidence
- idnT (b4265), L-idonate / 5-ketogluconate / gluconate transporter IdnT: strong evidence
- idnR (b4264), IdnR transcriptional regulator: strong evidence
- idnO (b4266), 5-keto-D-gluconate 5-reductase: strong evidence
- sbmC (b2009), DNA gyrase inhibitor: strong evidence
- idnK (b4268), D-gluconate kinase, thermosensitive: strong evidence
- idnD (b4267), L-idonate 5-dehydrogenase: strong evidence
- glpT (b2240), glycerol-3-phosphate:phosphate antiporter: strong evidence
- glpQ (b2239), GlpQ: strong evidence
- glpR (b3423), GlpR DNA-binding transcriptional repressor: strong evidence
- uxaB (b1521), altronate oxidoreductase: strong evidence
- glpX (b3925), fructose 1,6-bisphosphatase II: strong evidence
- ybfN (b0682), predicted lipoprotein: strong evidence
- glpE (b3425), thiosulfate sulfurtransferase GlpE: strong evidence
- glpD (b3426), GlpD: strong evidence
- glpG (b3424), intramembrane serine protease GlpG: strong evidence
- glpF (b3927), GlpF: strong evidence
- glpA (b2241), anaerobic glycerol-3-phosphate dehydrogenase subunit A: strong evidence
- glpC (b2243), anaerobic glycerol-3-phosphate dehydrogenase subunit C: strong evidence
- glpB (b2242), anaerobic glycerol-3-phosphate dehydrogenase subunit B: strong evidence
- ansB (b2957), AnsB: strong evidence
- glpK (b3926), GlpK: strong evidence
- agp (b1002), Agp: strong evidence

Repressed targets (87):
- rof (b0189), modulator of Rho-dependent transcription termination: strong evidence
- speC (b2965), ornithine decarboxylase, biosynthetic: strong evidence
- cyaA (b3806), adenylate cyclase: strong evidence
- xseA (b2509), exonuclease VII, large subunit: strong evidence
- aaeR (b3243), quorum sensing transcriptional regulator of LYSR-type: strong evidence
- rpoS (b2741), RNA polymerase, sigma S (sigma 38) factor: strong evidence
- nlpE (b0192), outer membrane lipoprotein NlpE, involved in surface sensing: strong evidence
- cysG (b3368), CysG: strong evidence
- b3171, tRNA-Met: strong evidence
- gltF (b3214), periplasmic protein: strong evidence
- rpsO (b3165), 30S ribosomal subunit protein S15: strong evidence
- rpsI (b3230), 30S ribosomal subunit protein S9: strong evidence
- mdtE (b3513), MdtEF-TolC multidrug efflux transport system - membrane fusion protein: strong evidence
- narQ (b2469), NarQ: strong evidence
- trxA (b3781), thioredoxin 1: strong evidence
- gcd (b0124), quinoprotein glucose dehydrogenase: strong evidence
- azuC (b4663), small membrane protein: strong evidence
- hfq (b4172), RNA-binding protein that affects many cellular processes; homolog of mammalian Sm/Sm-like proteins: strong evidence
- pncB (b0931), nicotinate phosphoribosyltransferase: strong evidence
- ompW (b1256), OmpW, outer membrane protein: strong evidence
- psiE (b4030), predicted phosphate starvation-inducible protein: strong evidence
- rplM (b3231), 50S ribosomal subunit protein L13: strong evidence
- rbfA (b3167), 30S ribosome binding factor: strong evidence
- metK (b2942), methionine adenosyltransferase: strong evidence
- sodB (b1656), SodB: strong evidence
- citX (b0614), apo-citrate lyase phosphoribosyl-dephospho-CoA transferase: strong evidence
- citC (b0618), citrate lyase synthetase: strong evidence
- citD (b0617), citrate lyase, acyl carrier γ subunit: strong evidence
- citE (b0616), citrate lyase, citryl-ACP lyase β subunit: strong evidence
- citF (b0615), citrate lyase, citrate-ACP transferase α subunit: strong evidence
- citG (b0613), triphosphoribosyl-dephospho-CoA synthase: strong evidence
- puuB (b1301), γ-glutamylputrescine oxidase: strong evidence
- puuC (b1300), γ-glutamyl-γ-aminobutyraldehyde dehydrogenase: strong evidence
- treC (b4239), trehalose-6-phosphate hydrolase: strong evidence
- treB (b4240), trehalose PTS permease - TreB subunit: strong evidence
- bhsA (b1112), outer membrane protein involved in copper permeability, stress resistance and biofilm formation: strong evidence
- puuE (b1302), 4-aminobutyrate aminotransferase: strong evidence
- serC (b0907), phosphoserine/phosphohydroxythreonine aminotransferase: strong evidence
- puuR (b1299), PuuR DNA-binding transcriptional repressor: strong evidence
- aroA (b0908), 3-phosphoshikimate-1-carboxyvinyltransferase: strong evidence
- pnp (b3164), polynucleotide phosphorylase monomer: strong evidence
- puuD (b1298), γ-glutamyl-γ-aminobutyrate hydrolase: strong evidence
- sohB (b1272), predicted inner membrane peptidase: strong evidence
- plaR, DNA-binding transcriptional repressor PlaR: strong evidence
- yaeQ (b0190), conserved protein: strong evidence
- yaeP (b4406), conserved protein: strong evidence
- osmY (b4376), hyperosmotically inducible periplasmic protein: strong evidence
- arfB (b0191), peptidyl-tRNA hydrolase, ribosome rescue factor: strong evidence
- rimP (b3170), ribosome maturation protein: strong evidence
- comR (b1111), ComR DNA-binding transcriptional repressor: strong evidence
- cas1 (b2755), multifunctional nuclease: strong evidence
- cas2 (b2754), predicted endoribonuclease: strong evidence
- casE (b2756), crRNA endonuclease: strong evidence
- casA (b2760), Cascade subunit A: strong evidence
- casC (b2758), Cascade subunit C: strong evidence
- casB (b2759), Cascade subunit B: strong evidence
- nusA (b3169), transcription termination/antitermination L factor: strong evidence
- ampD (b0110), N-acetyl-anhydromuramyl-L-alanine-amidase: strong evidence
- ampE (b0111), predicted inner membrane protein: strong evidence
- gltB (b3212), glutamate synthase, large subunit: strong evidence
- gltD (b3213), glutamate synthase, small subunit: strong evidence
- b4457, ncRNA: strong evidence
- nirD (b3366), nitrite reductase, small subunit: strong evidence
- nirC (b3367), nitrite transporter NirC: strong evidence
- nirB (b3365), nitrite reductase, large subunit: strong evidence
- putP (b1015), proline:Na+ symporter: strong evidence
- gadE (b3512), GadE DNA-binding transcriptional activator: strong evidence
- gadF, ncRNA: strong evidence
- gadA (b3517), glutamate decarboxylase A subunit: strong evidence
- gadB (b1493), glutamate decarboxylase B subunit: strong evidence
- gadC (b1492), glutamic acid:4-aminobutyrate antiporter: strong evidence
- gadX (b3516), GadX DNA-binding transcriptional dual regulator: strong evidence
- dpiB (b0619), DpiB sensory histidine kinase: strong evidence
- dpiA (b0620), DpiA: strong evidence
- mdtF (b3514), MdtEF-TolC multidrug efflux transport system - permease subunit: strong evidence
- b3864, ncRNA: strong evidence
- hflC (b4175), regulator of FtsH protease: strong evidence
- hflK (b4174), regulator of FtsH protease: strong evidence
- hflX (b4173), GTPase associated with the 50S subunit of the ribosome: strong evidence
- infB (b3168), protein chain initiation factor IF2: strong evidence
- gdhA (b1761), GdhA: strong evidence
- truB (b3166), tRNA pseudouridine 55 synthase: strong evidence
- exuR (b3094), ExuR DNA-binding transcriptional repressor: strong evidence
- casD (b2757), Cascade subunit D: strong evidence
- aceK (b4016), AceK: strong evidence
- aceB (b4014), malate synthase A: strong evidence
- aceA (b4015), isocitrate lyase monomer: strong evidence

Targets with both effects (48):
- csqR, DNA-binding transcriptional dual regulator CsqR: strong evidence
- lacA (b0342), galactoside O-acetyltransferase monomer: strong evidence
- lacY (b0343), lactose / melibiose:H+ symporter LacY: strong evidence
- lacZ (b0344), β-galactosidase monomer: strong evidence
- mlc (b1594), Mlc DNA-binding transcriptional repressor: strong evidence
- rpoH (b3461), RNA polymerase, sigma 32 (sigma H) factor: strong evidence
- deoA (b4382), DeoA: strong evidence
- deoB (b4383), phosphopentomutase: strong evidence
- deoC (b4381), deoxyribose-phosphate aldolase: strong evidence
- deoD (b4384), purine nucleoside phosphorylase: strong evidence
- ppiA (b3363), peptidyl-prolyl cis-trans isomerase A (rotamase A): strong evidence
- umpH (b0675), UMP phosphatase: strong evidence
- malI (b1620), MalI DNA-binding transcriptional repressor: strong evidence
- ycdZ (b1036), predicted inner membrane protein: strong evidence
- fis (b3261), Fis: strong evidence
- ompR (b3405), OmpR: strong evidence
- pck (b3403), phosphoenolpyruvate carboxykinase (ATP): strong evidence
- tsx (b0411), nucleoside channel; receptor of phage T6 and colicin K: strong evidence
- ybiT (b0820), putative ATP-binding component of a transport system: strong evidence
- cytR (b3934), CytR: strong evidence
- nupG (b2964), nucleoside:H+ symporter NupG: strong evidence
- udp (b3831), Udp: strong evidence
- galT (b0758), galactose-1-phosphate uridylyltransferase: strong evidence
- galE (b0759), UDP-glucose 4-epimerase monomer: strong evidence
- galM (b0756), galactose-1-epimerase: strong evidence
- galK (b0757), galactokinase: strong evidence
- yhfA (b3356), conserved protein: strong evidence
- lpd (b0116), E3 monomer: strong evidence
- cdd (b2143), Cdd: strong evidence
- envZ (b3404), EnvZ: strong evidence
- nagE (b0679), NagE: strong evidence
- nagB (b0678), glucosamine-6-phosphate deaminase: strong evidence
- nagC (b0676), NagC DNA-binding transcriptional dual regulator: strong evidence
- nagA (b0677), N-acetylglucosamine-6-phosphate deacetylase: strong evidence
- crr (b2417), Enzyme IIAGlc; Crr: strong evidence
- crp (b3357), CRP transcriptional dual regulator: strong evidence
- manA (b1613), mannose-6-phosphate isomerase: strong evidence
- glnL (b3869), NtrB: strong evidence
- glnA (b3870), GlnA: strong evidence
- glnG (b3868), NtrC transcriptional dual regulator: strong evidence
- dadA (b1189), D-amino acid dehydrogenase: strong evidence
- dadX (b1190), alanine racemase 2: strong evidence
- dusB (b3260), tRNA-dihydrouridine synthase B: strong evidence
- ptsI (b2416), PtsI: strong evidence
- ptsH (b2415), HPr: strong evidence
- araJ (b0396), putative transport protein: strong evidence
- proP (b4111), ProP: strong evidence
- ybiS (b0819), L,D-transpeptidase YbiS: strong evidence
